Compound: Cypromid
KEGG compound C19049

[Properties]
Formula: C10H9Cl2NO
Exact mass: 229.0061
Mol weight: 230.0906

[Classification]
Pesticides > Obsolete pesticides > Herbicides > Anilide herbicides

[Cross-references]
CAS: 2759-71-9
PubChem: 124489721
ChEBI: 61135 82176
